SynGO synapse annotation of Fgf22
Organism: Mus musculus
Type: Gene Ontology causal activity model
Rationale: Figure 3e-j: immunofluorescence imaging of FGF22 in cultured hippocampal neurons showed co-localization with excitatory postsynapse marker protein PSD95 (DLG4). Same results for both overexpressed FGF22-EGFP and endogenous FGF22. FGF22 did not colocalize with inhibitory synapse marker proteins.. Experimental description: M&M: "Dissociated hippocampal cultures were prepared from E16.5-P0 WT, FGF22KO and FGF7KO mice as previously described" antibody: anti-FGF22 (1:100; Santa Cruz, V-17) plasmid: "Expression plasmids for FGF22-EGFP and FGF7-DsRed were generated by subcloning the full-length mouse fgf22 or fgf7 cDNA (minus the stop codon) into the NheI-XhoI or EcoRI-ApaI sites of pEGFP-N1 or pDsRed2-N1 (Clontech) in frame."
Gene products: Fgf22

Annotated activities:
1. activity of Fgf22 [cell-based assay, confocal microscopy, immunodetection assay, over expression analysis: PMID 20505669]
   occurs in: postsynapse (part of glutamatergic synapse (part of hippocampal formation)) [PMID 20505669]